dTDP-4-amino-2,4-dideoxy-beta-L-xylose N-methyltransferase
KEGG ortholog K21335
Symbol: calS10, atmS10
EC: 2.1.1.-

[Reactions catalysed]
S-Adenosyl-L-methionine + dTDP-4-amino-2,4-dideoxy-beta-L-xylose <=> S-Adenosyl-L-homocysteine + dTDP-4-methylamino-2,4-dideoxy-beta-L-xylose (R11476)

[Pathways]
Polyketide sugar unit biosynthesis (map00523)
Biosynthesis of secondary metabolites (map01110)

[References]
Peltier-Pain P et al. Characterization of Early Enzymes Involved in TDP-Aminodideoxypentose Biosynthesis en Route to Indolocarbazole AT2433. Chembiochem 16:2141-6 (2015) doi:10.1002/cbic.201500365
Ahlert J et al. The calicheamicin gene cluster and its iterative type I enediyne PKS. Science 297:1173-6 (2002) PMID:12183629 [calS10]
Gao Q et al. Deciphering indolocarbazole and enediyne aminodideoxypentose biosynthesis through comparative genomics: insights from the AT2433 biosynthetic locus. Chem Biol 13:733-43 (2006) PMID:16873021 [atmS10]
